Olfr410 (MGI:MGI:3030244)
GO-CAM causal activity model. Organism: Mus musculus.

Annotated activities:
- Or3a1 acts causally upstream of or within sensory perception of smell [sequence alignment: PMID 14611657]
- Or3a1 acts causally upstream of or within G protein-coupled receptor signaling pathway [sequence alignment: PMID 14611657]
- Or3a1 has olfactory receptor activity [sequence alignment: PMID 14611657]
Other statements:
- Or3a1 (located in membrane) [sequence alignment: PMID 14611657]